MNXR145661: D-Mannitol exchange

Reaction: D-mannitol (MNXM1104590) [side 1] = D-mannitol (MNXM1104590) [side 2]
Mass and charge balanced. Transport between compartments.

The same reaction in each source database:
- BiGG EX_mnl_e (D-Mannitol exchange): D-Mannitol [model boundary] = D-Mannitol [extracellular]
- BiGG MNLtex (Mannitol transport via diffusion (extracellular to periplasm)): D-Mannitol [periplasm] = D-Mannitol [extracellular]
- Rhea 81355: D-mannitol(in) = D-mannitol(out)
- ModelSEED rxn08950 (mannitol transport via diffusion (extracellular to periplasm); MNLtex; mannitol transport via diffusion): D-Mannitol [inside] = D-Mannitol [outside]
- ModelSEED rxn28589 (RXN0-1683.ce.maizeexp.MANNITOL_MANNITOL; mannitol transport via diffusion): D-Mannitol [outside] = D-Mannitol [inside]
- ModelSEED rxn38749 (TRANS-RXNBWI-115506.cd.maizeexp.MANNITOL_MANNITOL; mannitol transport via diffusion): D-Mannitol [inside] = D-Mannitol [outside]
- VMH MNLtex: D-Mannitol [extracellular] => D-Mannitol [periplasm]
